Sodium Oxybate
Mus musculus, Comparative Toxicogenomics Database, MeSH D012978

Sodium Oxybate results in increased phosphorylation of protein:
- Crebbp (PMID 16675135)

Interactions in context:
- (3-(1-((3-(cyclohexylmethyl)hydroxyphosphinyl)-2-hydroxypropyl)amino)ethyl)benzoic acid inhibits the reaction [Sodium Oxybate results in increased phosphorylation of CREBBP protein] (PMID 16675135)
- N-(2-(4-bromocinnamylamino)ethyl)-5-isoquinolinesulfonamide inhibits the reaction [Sodium Oxybate results in increased phosphorylation of CREBBP protein] (PMID 16675135)
- GABBR1 results in increased susceptibility to Sodium Oxybate (PMID 16990508)

Effects on cell and tissue processes:
- Sodium Oxybate results in increased positive regulation of cAMP-dependent protein kinase activity, in Hippocampus (PMID 16675135)
